Reaction class: C1z-C5a:O7x-*:C1a+C1x+O1a-C1a+C1b+O5a; O7x-O6a:C1z-*:C7x-C6a
KEGG reaction class RC02521 (atom-type changes at the reaction centre, the different atoms and the matched atoms)

Substrate-product pairs
(3R)-3-Isopropenyl-6-oxoheptanoate / (4R)-7-Hydroxy-4-isopropenyl-7-methyl-2-oxo-oxepanone
(3S)-3-Isopropenyl-6-oxoheptanoate / (4S)-7-Hydroxy-4-isopropenyl-7-methyl-2-oxo-oxepanone

Reactions
(4S)-7-Hydroxy-4-isopropenyl-7-methyl-2-oxo-oxepanone <=> (3S)-3-Isopropenyl-6-oxoheptanoate (R09391)
(4R)-7-Hydroxy-4-isopropenyl-7-methyl-2-oxo-oxepanone <=> (3R)-3-Isopropenyl-6-oxoheptanoate (R09392)

Pathways
Limonene degradation (rn00903)
Microbial metabolism in diverse environments (rn01120)
